Relations of Homo sapiens BST1 in HumanCyc, through Pathway Commons
The pairs below are inferred automatically from reactions and complexes. Any citations are for those, not for the pair itself.

BST1 catalyses a step that follows the step catalysed by CA1; CA10; CA11; CA13; CA3; CA4 [PMID 1311094, 2111324, 7625839, 8527488, 9054574, 9336012 and 15 more]; CA5A; CA5B; CA5BP1; CA6 [PMID 1311094, 2111324, 7625839, 8527488, 9054574, 9336012 and 15 more]; CA7; CA8; CA9 [PMID 1311094, 2111324, 7625839, 8527488, 9054574, 9336012 and 15 more]; CAT [PMID 10666617, 12872997]; NMNAT1 [PMID 11027696]; NMNAT2 [PMID 12359228]; NMNAT3 [PMID 17402747]; NNT [PMID 10673423]; NOCT [PMID 31147539].
BST1 catalyses a step that precedes the step catalysed by ADPRM; NAMPT [PMID 16783377]; NNMT; NUDT5 [PMID 27257257]; NUDT9; TRPM2.
BST1 controls consumption of NAD(1-) [PMID 8527488, 10331643, 11866528, 16690024, 22822066]; water [PMID 8527488, 10331643, 11866528, 16690024, 22822066].
BST1 controls production of ADP-D-ribose(2-) [PMID 8527488, 10331643, 11866528, 16690024, 22822066]; nicotinamide [PMID 8527488, 10331643, 11866528, 16690024, 22822066].